# Histone-lysine N-methyltransferase complex, KMT2D variant
Organism: Homo sapiens
Complex Portal accession: CPX-7104
Also called: ASCOM complex; MLL3 methyltransferase complex; MLL complex
Assembly: Heterodecamer

Histone lysine methyltransferase complex which methylates lysine-4 on the histone H3 tail at important regulatory regions in the genome and thus modulates chromatin structures and DNA accessibility. Distinct H3K4 methylation states are recognized by chromatin reader modules leading to specific transcription outcomes.

Properties: The KMT2D SET domain adopts a conformation that is inefficient in catalysis, but interaction with the RBBP5-ASH2L module results in a conformational change which enhances enzymatic activity. DPY30 functions through ASH2L intrinsically disordered regions to stabilize ASH2L-nucleosome core particle (NCP) interactions and restrict the rotational dynamics of the complex on the NCP.

Gene Ontology: histone methyltransferase activity (H3-K4 specific) (GO:0042800); nucleosome binding (GO:0031491); MLL3/4 complex (GO:0044666)

Components:
- zinc(2+) (CHEBI:29105), 1 copy
- KMT2D (Histone-lysine N-methyltransferase 2D, UniProt O14686), 1 copy
- KDM6A (Lysine-specific demethylase 6A, UniProt O15550), 1 copy
- WDR5 (WD repeat-containing protein 5, UniProt P61964), 1 copy
- NCOA6 (Nuclear receptor coactivator 6, UniProt Q14686), 1 copy
- RBBP5 (Retinoblastoma-binding protein 5, UniProt Q15291), 1 copy
- PAXIP1 (PAX-interacting protein 1, UniProt Q6ZW49), 1 copy
- PAGR1 (PAXIP1-associated glutamate-rich protein 1, UniProt Q9BTK6), 1 copy
- DPY30 (Protein dpy-30 homolog, UniProt Q9C005), 2 copies
- ASH2L (Set1/Ash2 histone methyltransferase complex subunit ASH2, UniProt Q9UBL3), 1 copy

Disease: Kabuki syndrome [MONDO:0016512]: a rare multiple congenital anomalies/neurodevelopmental disorder characterized by five major features: intellectual disability (typically mild to moderate), visceral malformations (frequently congenital heart defects), persistence of fetal fingertip pads, post-natal short stature, skeletal anomalies (brachymesophalangy, brachydactyly V, spinal column abnormalities and fifth digit clinodactyly) and specific facial features (arched and broad eyebrows, long palpebral fissures, eversion of the lower eyelid, large prominent, cupped ears, depressed nasal tip and short columella). Various additional features are frequently observed.; Cancer [MONDO:0004992]: a tumor composed of atypical neoplastic, often pleomorphic cells that invade other tissues. Malignant neoplasms often metastasize to distant anatomic sites and may recur after excision. The most common malignant neoplasms are carcinomas (adenocarcinomas or squamous cell carcinomas), Hodgkin and non-Hodgkin lymphomas, leukemias, melanomas, and sarcomas.
EC: 2.1.1.354
Rhea reactions: RHEA:60260
PDB structures: 3uvk, 4erq, 4RIQ
Evidence: biological system reconstruction evidence based on inference from background scientific knowledge used in manual assertion (ECO:0005547)
References: PMID 31804488, PMID 23508102, PMID 25998713, PMID 26886794, PMID 17500065, PMID 22266653